# ZENTELLA_GA_0.5H_UP

Organism: Arabidopsis thaliana
Source: PlantGSEA

Up-GA-Responsive Genes 0.5h in the atGenExpress Dataset (Table S2 PubmedID:17933900)

Bioactive gibberellins (GAs) are phytohormones that regulate growth and development throughout the life cycle of plants. DELLA proteins are conserved growth repressors that modulate all aspects of GA responses. These GA-signaling repressors are nuclear localized and likely function as transcriptional regulators. Recent studies demonstrated that GA, upon binding to its receptor, derepresses its signaling pathway by binding directly to DELLA proteins and targeting them for rapid degraDation via the ubiquitin-proteasome pathway. Therefore, eluciDating the signaling events immediately downstream of DELLA is key to our understanding of how GA controls plant development. Two sets of microarray studies followed by quantitative RT-PCR analysis allowed us to identify 14 early GA-responsive genes that are also early DELLA-responsive in Arabidopsis thaliana seedlings. Chromatin immunoprecipitation provided evidence for in vivo association of DELLA with promoters of eight of these putative DELLA target genes. Expression of all 14 genes was downregulated by GA and upregulated by DELLA. Our study reveals that DELLA proteins play two important roles in GA signaling: (1) they help establish GA homeostasis by direct feedback regulation on the expression of GA biosynthetic and GA receptor genes, and (2) they promote the expression of downstream negative components that are putative transcription factors/regulators or ubiquitin E2/E3 enzymes. In addition, one of the putative DELLA targets, XERICO, promotes accumulation of abscisic acid (ABA) that antagonizes GA effects. Therefore, DELLA may restrict GA-promoted processes by modulating both GA and ABA pathways

Genes (14):
- PSK4 (phytosulfokine 4 precursor)
- CMPG1 (CYS, MET, PRO, and GLY protein 1)
- AT2G38640 (LURP-one-like protein (DUF567))
- CYP707A3 (cytochrome P450, family 707, subfamily A, polypeptide 3)
- GA2OX2 (gibberellin 2-oxidase)
- TCP9 (TCP family transcription factor)
- AT1G23850 (uncharacterized protein)
- TCP15 (TCP family transcription factor)
- AT4G08430 (Ulp1 protease family protein)
- RTM2 (HSP20-like chaperones superfamily protein)
- F8H (glucuronoxylan glucuronosyltransferase, putative)
- AT2G07696 (Ribosomal protein S7p/S5e family protein)
- AT1G78170 (E3 ubiquitin-protein ligase)
- ZFP5 (zinc finger protein 5)

Authors: Liming Lai and Xijin Ge
Collection: Literature
